Curated chemical-gene interactions, Comparative Toxicogenomics Database
Organism: Homo sapiens

Interactions in context:
- the compound inhibits the reaction [[Cadmium Chloride results in increased abundance of Cadmium] which results in decreased phosphorylation of AKT1 protein] (PMID 30478740)
- the compound inhibits the reaction [[Cadmium Chloride results in increased abundance of Cadmium] which results in increased phosphorylation of AR protein] (PMID 30478740)
- the compound inhibits the reaction [deoxynivalenol results in decreased degradation of ATF3 protein] (PMID 19101521)
- [the compound results in decreased activity of GSK3B protein] results in increased susceptibility to [Troglitazone results in increased expression of BAX protein] (PMID 20540935)
- [the compound results in decreased activity of GSK3B protein] results in increased susceptibility to [Troglitazone results in increased expression of CASP3 protein] (PMID 20540935)
- [the compound results in decreased activity of GSK3B protein] results in increased susceptibility to [Troglitazone results in increased expression of CASP9 protein] (PMID 20540935)
- [the compound results in decreased activity of GSK3B protein] results in increased susceptibility to [Troglitazone results in decreased expression of CCNB1 protein] (PMID 20540935)
- [the compound results in decreased activity of GSK3B protein] results in increased susceptibility to [Troglitazone results in decreased expression of CCND1 protein] (PMID 20540935)
- [the compound results in decreased activity of GSK3B protein] results in increased susceptibility to [Troglitazone results in decreased expression of CCNE1 protein] (PMID 20540935)
- [the compound results in decreased activity of GSK3B protein] results in increased susceptibility to [Troglitazone results in decreased expression of CDK2 protein] (PMID 20540935)
- [the compound results in decreased activity of GSK3B protein] results in increased susceptibility to [Troglitazone results in decreased expression of CDK4 protein] (PMID 20540935)
- the compound inhibits the reaction [Arsenic Trioxide results in decreased expression of CTNNB1 protein] (PMID 32305283)
- the compound inhibits the reaction [Arsenic Trioxide results in decreased phosphorylation of GSK3B protein] (PMID 32305283)
- the compound inhibits the reaction [Okadaic Acid results in increased expression of GSK3B protein] (PMID 21715663)
- the compound inhibits the reaction [Okadaic Acid results in increased expression of GSK3B protein modified form] (PMID 21715663)
- [the compound results in decreased activity of GSK3B protein] inhibits the reaction [Okadaic Acid results in increased phosphorylation of MAPT protein] (PMID 21715663)
- [the compound results in decreased activity of GSK3B protein] which results in decreased susceptibility to Okadaic Acid (PMID 21715663)
- [the compound results in decreased activity of GSK3B protein] which results in decreased susceptibility to Proadifen (PMID 22683934)
- [the compound results in decreased activity of GSK3B protein] which results in increased susceptibility to Troglitazone (PMID 20540935)
- the compound inhibits the reaction [Arsenic Trioxide results in decreased expression of MCL1 protein] (PMID 32305283)

Effects on cell and tissue processes:
- [the compound co-treated with Irinotecan] results in decreased cell population proliferation, in Stomach, Cell Line, Tumor (PMID 19764996)
- [the compound co-treated with Oxaliplatin] results in decreased cell population proliferation, in Stomach, Cell Line, Tumor (PMID 19764996)
- the compound results in increased positive regulation of peptidyl-serine phosphorylation, in Neural Stem Cells, Cell Line, Tumor (PMID 34432352)
- [the compound results in increased positive regulation of peptidyl-serine phosphorylation] which results in increased phosphorylation of MAPT protein, in Neural Stem Cells, Cell Line, Tumor (PMID 34432352)

Compound: N-(4-methoxybenzyl)-N'-(5-nitro-1,3-thiazol-2-yl)urea (MeSH C479831)
